MNXR135744: cardiolipin hydrolase (periplasm, n-C12:0)

Reaction: Phosphatidylglycerol didodecanoyl + 1,2-didodecanoyl-sn-glycerol 3-phosphate = cardiolipin tetradodecanoyl + H2O
Not balanced or not checked.

The same reaction in each source database:
- ModelSEED rxn08219 (cardiolipin hydrolase (periplasm, n-C12:0); CLPNH120pp; cardiolipin hydrolase (n-C12:0)): H2O + cardiolipin tetradodecanoyl = 1,2-didodecanoyl-sn-glycerol 3-phosphate + Phosphatidylglycerol didodecanoyl
